Benzoxazinoid biosynthesis in Corynebacterium striatum
Subsystem of iCstr1115FB23 (BioModels MODEL2304270002), a genome-scale metabolic model of Corynebacterium striatum. It holds 1 reaction and 2 genes.

- C'-(3-Indolyl)-glycerol 3-phosphate => Glyceraldehyde 3-phosphate + Indole in the default. Tryptophan synthase (indoleglycerol phosphate) (EC 4.1.2.8, 4.2.1.20), encoded by trpB [I6I72_07400] or (trpA [I6I72_07395] and trpB [I6I72_07400]).